Aromatic Acid Breakdown in Escherichia coli BL21(DE3)
Subsystem of iECD_1391, a genome-scale metabolic model of Escherichia coli BL21(DE3). It holds 8 reactions and 10 genes.

reaction | equation | compartment | EC | gene rule | PMID
OPETDC: OPET decarboxylase | 5-Carboxy-2-oxohept-3-enedioate -> 2-Hydroxyhepta-2-4-dienedioate + CO2 | cytosol | - | hpaG [ECD_04230] | -
3NTYROXDApp: 3 Nitrotyramine oxygen oxidoreductase deaminating  flavin containing   periplasm | 3 Nitrotyramine + H2O + O2 -> 4 Hydroxy 3 Nitro Phenylacetaldehyde + Hydrogen peroxide + Ammonium | periplasm | - | tynA [ECD_01358] | -
34DHALDD: Aldehyde dehydrogenase  3 4 dihydroxyphenylacetaldehyde  NAD | 3,4-Dihydroxyphenylacetaldehyde + H2O + NAD+ -> 3-4-Dihydroxyphenylacetate + 2 H+ + NADH | cytosol | 1.2.1.5, 1.2.1.29, 1.2.1.3 | feaB [ECD_01357] | -
4HALDD: Aldehyde dehydrogenase  4 hydroxyphenylacetaldehyde  NAD | 4-Hydroxyphenylacetaldehyde + H2O + NAD+ -> 4-Hydroxyphenylacetate + 2 H+ + NADH | cytosol | 1.2.1.53 | feaB [ECD_01357] | -
4H3NALDD: Aldehyde dehydrogenase  4 hydroxy 3 nitrophenylacetaldehyde  NAD | 4 Hydroxy 3 Nitro Phenylacetaldehyde + H2O + NAD+ -> 4 Hydroxy 3 Nitro Phenylacetic acid + 2 H+ + NADH | cytosol | - | feaB [ECD_01357] | -
3HOXPACt2pp: HPA permease | 3 Hydroxyphenylacetic acid [periplasm] + H+ [periplasm] -> 3 Hydroxyphenylacetic acid [cytosol] + H+ [cytosol] | several | - | hpaX [ECD_04224] | -
3HPAOX: HPA monooxygenase | 3 Hydroxyphenylacetic acid + H+ + NADH + O2 -> 3-4-Dihydroxyphenylacetate + H2O + NAD+ | cytosol | 1.14.14.9, 1.14.13.3 | hpaC [ECD_04221] and hpaB [ECD_04222] | -
PACt1: Phenylacetic acid transport via outer membrane porin | Phenylacetic acid [extracellular space] <-> Phenylacetic acid [periplasm] | several | - | phoE [ECD_00238] or ompF [ECD_00933] or ompN [ECD_01348] or ompC [ECD_02142] | -

Genes: hpaG, tynA, feaB, hpaX, phoE, ompF, ompN, ompC, hpaC, hpaB